A biosynthetic gene cluster
Organism: Alteromonas sp. B-10-31 (NCBI taxon 29456)
Biosynthetic class: ribosomal, RiPP (RiPP type Microviridin)
Locus: AB011418.1
Annotation: completeness unknown, quality questionable.

Genes, in cluster order
BAA81780.1 (82 aa, + strand)
BAA81781.1 (155 aa, - strand)
BAA81782.1 (271 aa, + strand). predicted role: biosynthetic, additional
mstI (BAA81783.1; 63 aa, + strand): MstI. predicted role: biosynthetic; domains mvd
BAA81784.1 (239 aa, + strand). predicted role: biosynthetic, additional; domains RimK
BAA81785.1 (137 aa, - strand)
BAA81786.1 (247 aa, - strand)

References: PMID 9972273

This cluster makes marinostatin (MIBiG BGC0000591).

Compounds
marinostatin: C60H83N15O21S, 1381.5609 Da; SMILES C[C@@H]1[C@@H](C(=O)N[C@H](C(=O)N[C@H](C(=O)N[C@H](C(=O)N2CCC[C@H]2C(=O)N[C@H]3COC(=O)C[C@H](NC(=O)[C@@H](NC(=O)[C@H](CC(=O)O1)NC3=O)CO)C(=O)N[C@@H](CCC(=O)O)C(=O)O)CC4=CC=C(C=C4)O)CCCN=C(N)N)CCSC)NC(=O)[C@H](C)NC(=O)[C@H](CC5=CC=CC=C5)N; bioactivity: inhibitor; database ids pubchem:42624949